EMC9 (Homo sapiens): relations recorded in Comparative Toxicogenomics Database
This database curates links between chemicals and genes. Its gene-to-gene pairs are inferred by rule, often only because both genes are linked to the same chemical, so the cited papers may not show a direct effect.

EMC9 has its expression controlled by INS [PMID 28628672].
EMC9 is affected by 17beta-estradiol [PMID 19167446]; 3-isobutyl-1-methyl-7H-xanthine [PMID 28628672]; 4,4'-sulfonyldiphenol [PMID 28628672]; Enterolactone [PMID 19167446]; Lactic Acid [PMID 30851411]; Licochalcone B [PMID 33647349]; N(alpha)-methyl-L-tryptophan [PMID 31054353]; Resveratrol [PMID 19167446]; Selenium [PMID 19244175]; Vitamin E [PMID 19244175]; acrylamide [PMID 32763439]; all-trans-retinoic acid [PMID 23724009]; aristolochic acid A [PMID 33212167]; atrazine [PMID 22378314]; cisplatin [PMID 27392435]; cobalt dichloride [PMID 19376846]; copper(II) sulfate [PMID 19549813]; coumestrol [PMID 19167446]; dexamethasone [PMID 28628672]; indometacin [PMID 28628672]; methyl methanesulfonate [PMID 23649840, 26011545]; tunicamycin [PMID 22378314, 29453283].